Organism: Homo sapiens

Regulation collected from pathway and interaction resources:
- HJURP (Holliday junction recognition protein) activates [this gene product] [BioGRID, HINT, IntAct, Lit-BM-17, SIGNOR; PMID 21478274, 31550462, 19410544, 19410545, 20080577, 22406139, 25727006, 26496610, 33961781, 35271311, 16622419]
- AURKA (Aurora kinase A) activates [this gene product] [HPRD, NCI-PID, PhosphoPoint, PhosphoSite, RLIMS-P, SPIKE, Sparser, Wang, dbPTM, iPTMnet, phosphoELM; PMID 11756469, 14667408, 15108802, 11171370, 18946085, 34551298, 34758321, 22864622, 33451333, 18239465]
- AURKB (Aurora kinase B) activates [this gene product] [HINT, HPRD, PhosphoPoint, PhosphoSite, RLIMS-P, SIGNOR, SPIKE, Wang, dbPTM, iPTMnet, phosphoELM; PMID 11756469, 20593489, 20663916, 14667408, 15108802, 18239465]
- CDK1 (Cyclin-dependent kinase 1) inhibits [this gene product] [PhosphoSite, REACH, SIGNOR, Sparser, iPTMnet; PMID 25556658, 28073008, 28760857, 29621654, 34758320]
- NPM1 (Nucleophosmin) activates [this gene product] [HINT, SIGNOR; PMID 19410544, 19410545, 20080577]
- FOXM1 (Forkhead box protein M1) activates [this gene product] [SPIKE, Wang; PMID 15958562, 16314512]
- CDK2 (Cyclin-dependent kinase 2) acts on [this gene product] [PhosphoSite; PMID 23818633]
- DIAPH3 (Protein diaphanous homolog 3) activates [this gene product] [SPIKE; PMID 15190208]
- Signalling regulators without a cited paper, each activates [this gene product]: BIRC5, CDCA8, INCENP [Wang]
- Transcription factors without a cited paper, each regulates transcription of [this gene product]: FOXM1 [ARACNe-GTEx, ReMap, TFe, DoRothEA confidence A]
- Phosphorylation at Ser7 by AURKA [HPRD, KEA, NCI-PID, PhosphoSite, RLIMS-P, Sparser, dbPTM, phosphoELM; PMID 11756469, 14667408, 15108802, 22864622, 33451333, 18239465]; AURKB [HPRD, KEA, PhosphoSite, RLIMS-P, SIGNOR, dbPTM, phosphoELM; PMID 11756469, 14667408, 15108802, 18239465]
- Phosphorylation at Ser19 by CDK2 [PhosphoSite]
- Phosphorylation at Ser68 by CDK1 [PhosphoSite, REACH, SIGNOR, Sparser; PMID 25556658, 29621654, 34758320]
- Binding partners, no direction known: ABL1 [DOMINO, SPIKE; PMID 17474147]; CENPC [BioGRID, HINT; PMID 27580032, 19503796, 31353180, 31475439, 35420891]; FYN [DOMINO, SPIKE; PMID 17474147]; H4C6 [DIP, HINT, HPRD, IntAct; PMID 20739937, 26167883, 21478274, 21743476, 25408271, 29269420, 29280735, 31127102, 31353180, 31475439, 31711756, 33574035, 35420891, 35422519, 15282608]

Intercellular roles and location: intracellular

Target: CENPA
Identifier: P49450
Protein name: Histone H3-like centromeric protein A